M6A modifications in fracture healing and osteogenesis
RNA modifications: molecular orchestrators of wound healing. Xiuying Guo, et al. Burns Trauma. 2026;14(NA). PMC13007601, F4

Role of m6A modifications in fracture healing and osteogenesis. Fracture healing involves coordinated osteogenesis, angiogenesis, and immune regulation, each of which is governed by cell-type-specific m6A machinery. In BMSCs, METTL3 enhances m6A methylation of BMP2 mRNA to activate Wnt/β-catenin signaling and promote osteoblast differentiation, while stabilizing Pth1r mRNA via YTHDF1-mediated translation, thereby further driving osteogenic commitment through the activation of PI3K/AKT pathway. In EPCs, METTL3 upregulates BMP2 to stimulate angiogenesis, coupling vascular invasion with bone formation. Conversely, ALKBH5 demethylates PPARG mRNA in BMSCs, destabilizes anti-osteogenic transcripts, and facilitates mineralization. Within the inflammatory compartment, METTL3 promotes M1 macrophage polarization by stabilizing iNOS and IL-6 transcripts, thereby sustaining early inflammatory responses. The lncRNA LINC00657 acts as a molecular scaffold, sequestering miR-144-3p to de-repress BMPR1B and promote BMP signaling. Meanwhile, FTO stabilizes PRMT6 mRNA by antagonizing miR-185-5p, thereby enhancing epigenetic regulation of osteogenesis. The circRNA circ_0008542 modulates METTL3 activity, fine-tuning the balance between inflammation and regeneration. Collectively, these m6A-dependent regulatory networks integrate stem cell differentiation, angiogenesis, and immune modulation to orchestrate successful bone healing. BMSCs bone marrow mesenchymal stem cells, EPCs endothelial progenitor cells, METTL3 methyltransferase-like 3, ALKBH5 ALKB homolog 5, FTO fat mass and obesity-associated protein, Pth1r parathyroid hormone 1 receptor, iNOS inducible nitric oxide synthase, IL-6 interleukin-6. Figure created with BioRender.com (licenses: QN296U18AO)

Possible Homo sapiens genes, matched automatically to the figure's text: METTL3, METTL14, PTH1R, BMP2, BMPR1B, FTO, ALKBH5, PPARG, PRMT6
